BDP_2100 - Bifidobacteriaceae
Bifidobacteriaceae, RegPrecise 3

Biological process: Carbohydrate metabolism
Regulator family: LacI
Regulator type: Transcription factor
Genomes: Bifidobacterium dentium Bd1 (5 genes); Bifidobacterium breve DSM 20213 (5 genes)
Most common sites: CATGCTAAACGTTTGTGATA, CATCACAAACGTTTAGCAAA, GAAAATAAACGTTTAGCATA, AAAAATAAACGTTTAGGATT

Regulated gene orthologs, most conserved first:
- BDP_2098 (ABC-type sugar transport system, ATPase component): 1 of 2 genomes (BDP_2098)
- BDP_2097 (ABC-type sugar transport system, permease component): 1 of 2 genomes (BDP_2097)
- BDP_2096 (ABC-type sugar transport system, substrate-binding component): 1 of 2 genomes (BDP_2096)
